Proposed model for role of MARK4 in regulating lipogenesis in pig placental trophoblast cells
Molecular Characterization of Microtubule Affinity-Regulating Kinase4 from Sus scrofa and Promotion of Lipogenesis in Primary Porcine Placental Trophoblasts. Liang Tian, et al. Int J Mol Sci. 2019 Mar;20(5):1206. PMC6429113, Figure 8

A proposed model for role of MARK4 in regulating lipogenesis in pig placental trophoblast cells. MARK4 promotes lipogenesis by activating WNT/β-catenin signaling pathway. Arrows indicates a positive regulation and bar-headed lines show negative regulation. Interactions depicted are based on studies performed in various tissues (in some cases placenta) and have been previously published.

Candidate Homo sapiens genes, from OCR of the figure and alias matching: MARK4, DKK1, CTNNB1, PPARD
